1-O-alkyl-sn-glycero-3-phosphoethanolamine
==========================================

SwissLipids class SLM:000046328.
Abbreviation: LPE(O-)
Synonyms: Lysophosphatidylethanolamine (O-)
Parent class: 1-O-alkylglycero-3-phosphoethanolamine
Formula: C5H13NO6PR
SMILES: [NH3+]CCOP([O-])(=O)OC[C@H](O)CO[*]
ChEBI: CHEBI:76168
Lipid structures in the class: 18